One subsystem of OptFlux repository model iFF708, a genome-scale metabolic model of an organism that the file does not name: 18 reactions.

- NADPH + 2-dehydropantoate -> NADP(+) + (R)-pantoate in the mitochondria. Ketol-acid reductoisomerase, mitochondrial, no gene assigned.
- 3 malonyl-CoA -> 2 CoA + pimeloyl-CoA + 2 CO2 in the cytosol. Hypothetical enzyme, no gene assigned.
- L-alanine + pimeloyl-CoA <-> CoA + 8-amino-7-oxononanoate + CO2 in the cytosol. 8-amino-7-oxononanoate synthase, no gene assigned.
- S-adenosyl-L-methionine + 8-amino-7-oxononanoate <-> S-adenosyl-4-methylthio-2-oxobutanoate + 7,8-diaminononanoate in the cytosol. Adenosylmethionine-8-amino-7-oxononanoate aminotransferase, no gene assigned.
- ATP + 7,8-diaminononanoate + CO2 <-> ADP + phosphate + dethiobiotin in the cytosol. Dethiobiotin synthetase, no gene assigned.
- ATP + H2S + 2 NAD(+) + dethiobiotin <-> diphosphate + biotin + AMP + 2 NADH in the cytosol. Biotin synthase, no gene assigned.
- L-aspartate -> beta-alanine + CO2 in the cytosol. Aspartate alpha-decarboxylase, no gene assigned.
- ATP + beta-alanine + (R)-pantoate -> diphosphate + AMP + (R)-pantothenate in the cytosol. Pantoate--beta-alanine ligase, no gene assigned.
- ATP + (R)-pantothenate -> ADP + (R)-4'-phosphopantothenate in the cytosol. Pantothenate kinase, no gene assigned.
- (R)-4'-phosphopantothenate + CTP + L-cysteine -> diphosphate + N-((R)-4'-phosphopantothenoyl)-L-cysteine + CMP in the cytosol. Phosphopantothenate-cysteine ligase, no gene assigned.
- N-((R)-4'-phosphopantothenoyl)-L-cysteine -> pantetheine 4'-phosphate + CO2 in the cytosol. Phosphopantothenate-cysteine decarboxylase, no gene assigned.
- ATP + pantetheine 4'-phosphate -> diphosphate + dephospho-CoA in the cytosol. Phospho-pantethiene adenylyltransferase, no gene assigned.
- ATP + dephospho-CoA -> CoA + ADP in the cytosol. Dephosphocoa kinase, no gene assigned.
- ATP + pantetheine 4'-phosphate -> diphosphate + dephospho-CoA in the mitochondria. Phospho-pantethiene adenylyltransferase, no gene assigned.
- ATP + dephospho-CoA -> ADP + CoA in the mitochondria. Dephosphocoa kinase, no gene assigned.
- 3-methyl-2-oxobutanoate + 5,10-methylenetetrahydrofolate -> 2-dehydropantoate + tetrahydrofolate in the cytosol. 3-methyl-2-oxobutanoate hydroxymethyltransferase, no gene assigned.
- NADPH + 2-dehydropantoate -> (R)-pantoate + NADP(+) in the cytosol. 2-dehydropantoate 2-reductase, no gene assigned.
- CoA -> acyl-carrier protein + adenosine 3',5'-bisphosphate in the cytosol. Mitochondrial holo-[acyl-carrier-protein] synthase, no gene assigned.

Subsystem: Pantothenate and CoA metabolism